# POU2AF1 (POU class 2 homeobox associating factor 1)

Organism: Homo sapiens
Source: CollecTRI2
Regulator class: DNA-binding transcription factor
Content: signed links from curated resources and from text mining of abstracts (ExTRI2); counts in brackets are statements of an increase or a decrease

Activated targets (38):
- PRDM1 (PR/SET domain 1): ExTRI2; PMID 15867091
- MX1 (MX dynamin like GTPase 1): ExTRI2; PMID 26927796
- PTPRC (protein tyrosine phosphatase receptor type C): ExTRI2; PMID 16565088
- CXCR5 (C-X-C motif chemokine receptor 5): ExTRI2; PMID 9786883
- SPI1 (Spi-1 proto-oncogene): ExTRI2; PMID 8663022
- TK1 (thymidine kinase 1): TRRUST; PMID 15831936
- IL17A (interleukin 17A): ExTRI2 (4 up, 0 down); PMID 31103264
- IGHD (immunoglobulin heavy constant delta): ExTRI2; PMID 21549311, 21438833, 10671201
- POU2F1 (POU class 2 homeobox 1): ExTRI2; PMID 12727885, 9372961, 8676072
- LCK (LCK proto-oncogene, Src family tyrosine kinase): ExTRI2; PMID 12857960
- IL2 (interleukin 2): ExTRI2 (2 up, 0 down); PMID 26481684, 17568779, 9442392
- HLA-DRA (major histocompatibility complex, class II, DR alpha): ExTRI2; PMID 26927796
- TNFRSF17 (TNF receptor superfamily member 17): ExTRI2, TRRUST (3 up, 0 down); PMID 17621271, 27907250
- CD79B (CD79b molecule): ExTRI2 (4 up, 0 down); PMID 11907094
- IFNG (interferon gamma): ExTRI2 (2 up, 0 down); PMID 26481684, 17568779
- ID3 (inhibitor of DNA binding 3): ExTRI2; PMID 26927796, 19104664
- HLA-DOB (major histocompatibility complex, class II, DO beta): ExTRI2; PMID 12938212
- SLC26A3 (solute carrier family 26 member 3): ExTRI2; PMID 8676072
- POU2F2 (POU class 2 homeobox 2): ExTRI2; PMID 12727885, 8676072, 17266766
- IL6 (interleukin 6): ExTRI2; PMID 23045607, 26927796, 35958496
- MSC (musculin): ExTRI2; PMID 31053401
- ELN (elastin): ExTRI2; PMID 10420152
- CCR5 (C-C motif chemokine receptor 5): ExTRI2; PMID 11071893
- PLXNA2 (plexin A2): ExTRI2; PMID 11067921
- BCL6 (BCL6 transcription repressor): ExTRI2 (6 up, 2 down); PMID 26927796, 33232656, 26957522, 33512466, 31053401, 37205448, 15867091
- ZFPM1 (zinc finger protein, FOG family member 1): ExTRI2; PMID 24747299
- PAX5 (paired box 5): ExTRI2; PMID 15867091
- BCL2 (BCL2 apoptosis regulator): ExTRI2, NTNU Curated (2 up, 0 down); PMID 16186795, 12732662, 18695675
- CCND3 (cyclin D3): ExTRI2; PMID 12857960
- IL3 (interleukin 3): ExTRI2; PMID 11067921
- CD79A (CD79a molecule): ExTRI2 (2 up, 0 down); PMID 11907094
- ID2 (inhibitor of DNA binding 2): ExTRI2, TRRUST; PMID 24801987, 26927796, 19104664
- IFIT3 (interferon induced protein with tetratricopeptide repeats 3): ExTRI2; PMID 26927796
- BTK (Bruton tyrosine kinase): ExTRI2; PMID 16582106
- IRF4 (interferon regulatory factor 4): ExTRI2; PMID 33512466
- CCND1 (cyclin D1): ExTRI2; PMID 38183606
- MYL4 (myosin light chain 4): ExTRI2; PMID 15004244
- B4GALT1 (beta-1,4-galactosyltransferase 1): ExTRI2; PMID 12857960

Repressed targets (10):
- AICDA (activation induced cytidine deaminase): ExTRI2; PMID 15867091
- CD22 (CD22 molecule): ExTRI2 (0 up, 2 down); PMID 12207332
- FCGR3A (Fc gamma receptor IIIa): ExTRI2; PMID 26993806
- GATA3 (GATA binding protein 3): ExTRI2; PMID 19843690
- HDAC1 (histone deacetylase 1): ExTRI2; PMID 33949290
- HIF1A (hypoxia inducible factor 1 subunit alpha): ExTRI2; PMID 26993806
- IGLL1 (immunoglobulin lambda like polypeptide 1): ExTRI2; PMID 31291582
- LGALS1 (galectin 1): ExTRI2; PMID 16565088
- MKI67 (marker of proliferation Ki-67): ExTRI2; PMID 38183606
- VPREB1 (V-set pre-B cell surrogate light chain 1): ExTRI2 (0 up, 2 down); PMID 31291582, 18974788

Targets with no sign in the literature, given a positive sign by the database's default rules (11):
- GJA1 (gap junction protein alpha 1): ExTRI2; PMID 31926244
- ADA (adenosine deaminase): ExTRI2; PMID 26993806
- MAPK1 (mitogen-activated protein kinase 1): ExTRI2; PMID 31926244
- ZBTB32 (zinc finger and BTB domain containing 32): ExTRI2; PMID 26481684
- ELL2 (elongation factor for RNA polymerase II 2): ExTRI2; PMID 26993806
- SPP1 (secreted phosphoprotein 1): ExTRI2; PMID 12727885
- TERT (telomerase reverse transcriptase): ExTRI2; PMID 26993806
- SPIB (Spi-B transcription factor): ExTRI2, TRRUST; PMID 24801987, 16861304, 24598267
- SYK (spleen associated tyrosine kinase): ExTRI2; PMID 16713566, 19436043
- KCNN4 (potassium calcium-activated channel subfamily N member 4): ExTRI2; PMID 12857960
- CDC37 (cell division cycle 37, HSP90 cochaperone): ExTRI2; PMID 12857960
